Text mining of the figure suggests these Homo sapiens genes: CDH5, CDH1, CDH9, CDH10, FANCE, CDH11, CDH24, CDH12, CDH16, CDH8, CDH3, CDH15, CDH20, CDH22, CDH7, CDH18, CDH2, TJP1, CDH19, CDH13, PECAM1, RHOD, CDH4, CDH6, CDH17, RASA1

Caption: Schematic representation of RhoA GTPase modulation of the paracellular pathway for fluid flux. RhoA affects endothelial monolayer permeability by modulating stress fiber formation, intercellular junction formation, and focal adhesion complex (FAC) formation.
Paper: Pulmonary Endothelial Cell Signaling and Function. Sharon Rounds, et al. Trans Am Clin Climatol Assoc. 2008;119:155-169. PMC2394687, Fig. 1
Pathway figure: RhoA GTPase modulation of the paracellular pathway for fluid flux
